One subsystem of papla-GEM, a genome-scale metabolic model of Papiliotrema laurentii: 20 reactions and 13 genes.

reaction | equation | compartment | EC | gene rule | PMID
aldehyde dehydrogenase (3-aminopropanal, NAD) | 3-aminopropanal + H2O + NAD -> beta-alanine + 2 H+ + NADH | cytoplasm | 1.2.1.3 | PAPLA_01760 or PAPLA_02435 or PAPLA_03515 or PAPLA_04152 or PAPLA_04722 or PAPLA_05667 | -
aldehyde dehydrogenase (acetaldehyde, NADP) | acetaldehyde + H2O + NADP(+) -> acetate + 2 H+ + NADPH | cytoplasm | 1.2.1.4 | PAPLA_01760 or PAPLA_02435 or PAPLA_03515 or PAPLA_04152 or PAPLA_04722 or PAPLA_05667 | -
aldehyde dehydrogenase (acetylaldehyde, NAD) | acetaldehyde + H2O + NAD -> acetate + 2 H+ + NADH | mitochondrion | 1.2.1.5 | PAPLA_00036 or PAPLA_01760 or PAPLA_02435 or PAPLA_03515 or PAPLA_04152 or PAPLA_04722 or PAPLA_05667 | -
aldehyde dehydrogenase (acetylaldehyde, NADP) | acetaldehyde + H2O + NADP(+) -> acetate + 2 H+ + NADPH | mitochondrion | 1.2.1.5 | PAPLA_00036 or PAPLA_01760 or PAPLA_02435 or PAPLA_03515 or PAPLA_04152 or PAPLA_04722 or PAPLA_05667 | -
aldehyde dehydrogenase (indole-3-acetaldehyde, NAD) | H2O + indol-3-ylacetaldehyde + NAD -> 2 H+ + indole-3-acetate + NADH | mitochondrion | 1.2.1.5 | PAPLA_00036 or PAPLA_01760 or PAPLA_02435 or PAPLA_03515 or PAPLA_04152 or PAPLA_04722 or PAPLA_05667 | -
aldehyde dehydrogenase (indole-3-acetaldehyde, NADP) | H2O + indol-3-ylacetaldehyde + NADP(+) -> 2 H+ + indole-3-acetate + NADPH | cytoplasm | 1.2.1.4 | PAPLA_01760 or PAPLA_02435 or PAPLA_03515 or PAPLA_04152 or PAPLA_04722 or PAPLA_05667 | -
aldehyde dehydrogenase (indole-3-acetaldehyde, NADP) | H2O + indol-3-ylacetaldehyde + NADP(+) -> 2 H+ + indole-3-acetate + NADPH | mitochondrion | 1.2.1.5 | PAPLA_00036 or PAPLA_01760 or PAPLA_02435 or PAPLA_03515 or PAPLA_04152 or PAPLA_04722 or PAPLA_05667 | -
aldehyde dehydrogenase (phenylacetaldehyde, NAD) | H2O + NAD + phenylacetaldehyde -> 2 H+ + NADH + phenylacetic acid | cytoplasm | 1.2.1.3 | PAPLA_01760 or PAPLA_02435 or PAPLA_03515 or PAPLA_04152 or PAPLA_04722 or PAPLA_05667 | -
Aminobutyraldehyde dehydrogenase | 4-aminobutanal + H2O + NAD -> gamma-aminobutyrate + 2 H+ + NADH | mitochondrion | 1.2.1.5 | PAPLA_00036 or PAPLA_01760 or PAPLA_02435 or PAPLA_03515 or PAPLA_04152 or PAPLA_04722 or PAPLA_05667 | -
ATP phosphoribosyltransferase | ATP + PRPP -> 5-phosphoribosyl-ATP + diphosphate | cytoplasm | 2.4.2.17 | PAPLA_02470 | -
phosphoribosyl-ATP pyrophosphatase | 5-phosphoribosyl-ATP + H2O -> 1-(5-phosphoribosyl)-5'-AMP + diphosphate + H+ | cytoplasm | 1.1.1.23, 3.5.4.19, 3.6.1.31 | PAPLA_02913 | -
phosphoribosyl-AMP cyclohydrolase | 1-(5-phosphoribosyl)-5'-AMP + H2O -> 1-(5-phospho-D-ribosyl)-5-[(5-phospho-D-ribosylamino)methylideneamino]imidazole-4-carboxamide | cytoplasm | 1.1.1.23, 3.5.4.19, 3.6.1.31 | PAPLA_02913 | -
1-(5-phosphoribosyl)-5-[(5-phosphoribosylamino)methylideneamino)imidazole-4-carboxamide isomerase | 1-(5-phospho-D-ribosyl)-5-[(5-phospho-D-ribosylamino)methylideneamino]imidazole-4-carboxamide -> 5-[(5-phospho-1-deoxy-D-ribulos-1-ylamino)methylideneamino]-1-(5-phospho-D-ribosyl)imidazole-4-carboxamide | cytoplasm | 5.3.1.16 | PAPLA_03678 | -
Imidazole-glycerol-3-phosphate synthase | 5-[(5-phospho-1-deoxy-D-ribulos-1-ylamino)methylideneamino]-1-(5-phospho-D-ribosyl)imidazole-4-carboxamide + L-glutamine -> AICAR + D-erythro-1-(imidazol-4-yl)glycerol 3-phosphate + H+ + L-glutamate | cytoplasm | 2.4.2.-, 4.1.3.- | - | -
imidazoleglycerol-phosphate dehydratase | D-erythro-1-(imidazol-4-yl)glycerol 3-phosphate -> 3-(imidazol-4-yl)-2-oxopropyl dihydrogen phosphate + H2O | cytoplasm | 4.2.1.19 | PAPLA_01850 | -
histidinol-phosphate transaminase | 3-(imidazol-4-yl)-2-oxopropyl dihydrogen phosphate + L-glutamate -> 2-oxoglutarate + L-histidinol phosphate | cytoplasm | 2.6.1.9 | PAPLA_03759 | -
histidinol-phosphatase | H2O + L-histidinol phosphate -> L-histidinol + phosphate | cytoplasm | 3.1.3.15 | PAPLA_03001 | -
histidinol dehydrogenase | H2O + L-histidinol + 2 NAD -> 3 H+ + L-histidine + 2 NADH | cytoplasm | 1.1.1.23, 3.5.4.19, 3.6.1.31 | PAPLA_02913 | -
acetaldehyde dehydrogenase | acetaldehyde + H2O + NAD -> acetate + H+ + NADH | cytoplasm | 1.2.1.3 | PAPLA_00036 or PAPLA_01760 or PAPLA_02435 or PAPLA_03515 or PAPLA_04152 or PAPLA_04722 or PAPLA_05667 | -
raffinose invertase | raffinose -> D-fructose + melibiose | extracellular | 5.3.1.16 | PAPLA_03678 | -

Subsystem: Histidine metabolism